A compound

Properties
- Formula: C14H8Cl3F3N2O
- Exact mass: 381.9654
- Mol weight: 383.5803

Classification
- Pesticides > Pesticides > Fungicides > Amide fungicides

This compound is Fluopicolide.
KEGG compound C18464

Cross-references
- CAS: 239110-15-7
- PubChem: 124489138
- ChEBI: 81764
